Vangl2 (MGI:MGI:2135272)
GO-CAM causal activity model. Organism: Mus musculus.

Annotated activities:
- Vangl2 acts causally upstream of or within Wnt signaling pathway, planar cell polarity pathway (part of neural tube closure; occurs in neural tube) [genetic interaction, mutant phenotype: PMID 16571627, PMID 18257070, PMID 20940229]
- Vangl2 acts causally upstream of or within convergent extension involved in organogenesis [genetic interaction: PMID 17433286]
- Vangl2 acts causally upstream of or within Wnt signaling pathway, planar cell polarity pathway (occurs in organ of Corti; occurs in auditory hair cell) [mutant phenotype: PMID 16116426]
- Vangl2 acts causally upstream of or within regulation of establishment of planar polarity [genetic interaction: PMID 19300477]
- Vangl2 acts causally upstream of or within cochlea development (occurs in cochlea) [genetic interaction: PMID 18066062]
- Vangl2 acts causally upstream of or within wound healing (occurs in epidermis) [genetic interaction: PMID 20643356]
- Vangl2 acts causally upstream of or within cochlea morphogenesis [genetic interaction, mutant phenotype: PMID 16116426, PMID 17433286, PMID 18606138, PMID 19008950, PMID 20643356, PMID 20940229]
- Vangl2 acts causally upstream of or within Wnt signaling pathway, planar cell polarity pathway (occurs in cochlea) [genetic interaction: PMID 17433286]
- Vangl2 acts causally upstream of or within non-canonical Wnt signaling pathway [mutant phenotype: PMID 19497282]
- Vangl2 acts causally upstream of or within hair follicle development (results in development of hair follicle) [mutant phenotype: PMID 18849982]
- Vangl2 acts causally upstream of or within regulation of actin cytoskeleton organization [mutant phenotype: PMID 20223754]
- Vangl2 acts causally upstream of or within glomerulus development [mutant phenotype: PMID 20843830]
- Vangl2 acts causally upstream of or within Wnt signaling pathway, planar cell polarity pathway [genetic interaction: PMID 19701191]
- Vangl2 acts causally upstream of or within apical protein localization (occurs in auditory hair cell; occurs in organ of Corti; primary input Fzd6) [mutant phenotype: PMID 16495441]
- Vangl2 acts causally upstream of or within positive regulation of JUN kinase activity [genetic interaction: PMID 15195140]
- Vangl2 acts causally upstream of or within somatic stem cell population maintenance [mutant phenotype: PMID 19497282]
- Vangl2 acts causally upstream of or within non-motile cilium assembly (occurs in organ of Corti; occurs in cochlear outer hair cell) [genetic interaction: PMID 16170314]
- Vangl2 acts causally upstream of or within orthogonal dichotomous subdivision of terminal units involved in lung branching morphogenesis [mutant phenotype: PMID 20223754]
- Vangl2 acts causally upstream of or within establishment of planar polarity (occurs in organ of Corti) [genetic interaction: PMID 20643356]
- Vangl2 acts causally upstream of or within wound healing [genetic interaction: PMID 23760952]
- Vangl2 acts causally upstream of or within Wnt signaling pathway, planar cell polarity pathway (part of neural tube closure) [genetic interaction: PMID 19008950]
- Vangl2 acts causally upstream of or within planar dichotomous subdivision of terminal units involved in lung branching morphogenesis [mutant phenotype: PMID 20223754]
- Vangl2 acts causally upstream of or within establishment of planar polarity involved in neural tube closure [mutant phenotype: PMID 18606138]
- Vangl2 acts causally upstream of or within regulation of Wnt signaling pathway [mutant phenotype: PMID 24302887]
- Vangl2 acts causally upstream of or within inner ear receptor cell stereocilium organization (occurs in cochlea) [genetic interaction: PMID 18066062]
- Vangl2 acts causally upstream of or within apical protein localization (occurs in auditory hair cell; occurs in organ of Corti; primary input Fzd3) [mutant phenotype: PMID 16495441]
- Vangl2 acts causally upstream of or within post-anal tail morphogenesis [mutant phenotype: PMID 21761479]
- Vangl2 acts causally upstream of or within Wnt signaling pathway, planar cell polarity pathway (part of neural tube closure; occurs in central nervous system) [genetic interaction: PMID 20643356, PMID 20704721]
- Vangl2 acts causally upstream of or within neural tube closure [genetic interaction, mutant phenotype: PMID 11709546, PMID 12499390, PMID 14512015, PMID 15229603, PMID 17229766, PMID 17433286, PMID 19966784, PMID 21246654, PMID 23760952]
- Vangl2 acts causally upstream of or within Wnt signaling pathway, planar cell polarity pathway (part of heart morphogenesis) [mutant phenotype: PMID 24302887]
- Vangl2 acts causally upstream of or within somatic stem cell division [mutant phenotype: PMID 19497282]
- Vangl2 acts causally upstream of or within anterior/posterior pattern specification (occurs in hair follicle) [mutant phenotype: PMID 18849982]
- Vangl2 acts causally upstream of or within muscular septum morphogenesis [genetic interaction: PMID 20940229]
- Vangl2 acts causally upstream of or within establishment of body hair planar orientation [mutant phenotype: PMID 18849982]
- Vangl2 acts causally upstream of or within Rho protein signal transduction (occurs in lung) [mutant phenotype: PMID 20223754]
- Vangl2 acts causally upstream of or within inner ear receptor cell stereocilium organization [genetic interaction, mutant phenotype: PMID 18606138, PMID 23760952]
- Vangl2 acts causally upstream of or within Wnt signaling pathway, planar cell polarity pathway (part of axis elongation; occurs in embryo) [genetic interaction: PMID 18257070]
- Vangl2 acts causally upstream of or within digestive tract morphogenesis [genetic interaction: PMID 19300477]
- Vangl2 acts causally upstream of or within establishment or maintenance of epithelial cell apical/basal polarity (occurs in utricle; occurs in sensory hair cell) [mutant phenotype: PMID 17376975]
- Vangl2 acts causally upstream of or within heparan sulfate proteoglycan biosynthetic process [mutant phenotype: PMID 23760952]
- Vangl2 acts causally upstream of or within inner ear receptor cell development (occurs in organ of Corti) [genetic interaction: PMID 20940229]
- Vangl2 acts causally upstream of or within convergent extension involved in neural plate elongation [genetic interaction, mutant phenotype: PMID 16571627, PMID 17229766]
- Vangl2 acts causally upstream of or within membranous septum morphogenesis [genetic interaction: PMID 20940229]
- Vangl2 acts causally upstream of or within lateral sprouting involved in lung morphogenesis (occurs in lung) [mutant phenotype: PMID 20223754]
- Vangl2 acts causally upstream of or within kidney morphogenesis [mutant phenotype: PMID 20843830]
- Vangl2 acts causally upstream of or within apical protein localization (occurs in organ of Corti; occurs in cochlear outer hair cell; primary input Fzd3) [mutant phenotype: PMID 16687519]
- Vangl2 acts causally upstream of or within convergent extension involved in axis elongation [mutant phenotype: PMID 17229766]
- Vangl2 has protein binding; input Scrib [physical interaction: PMID 16687519]
- Vangl2 has protein binding; input Ttc8; occurs in brain ventricle [physical interaction: PMID 25605782]
- Vangl2 has protein binding; input Septin2 [physical interaction: PMID 24302887]
- Vangl2 has protein binding; input Magi3 [physical interaction: PMID 15195140]
- Vangl2 has protein binding; input Ift20; occurs in brain ventricle [physical interaction: PMID 25605782]
- Vangl2 has protein binding; input Celsr1 [physical interaction: PMID 18849982]
- Vangl2 has protein binding; input Dvl3 [physical interaction: PMID 15456783]
- Vangl2 has protein binding; input Dact1 [physical interaction: PMID 19701191]
- Vangl2 has protein binding; input Dvl1 [physical interaction: PMID 15456783]
- Vangl2 has protein binding; input Dvl2 [physical interaction: PMID 15456783]
Other statements:
- Vangl2 (located in COPII-coated ER to Golgi transport vesicle) [direct assay: PMID 19966784]
- Vangl2 (located in apical cytoplasm (part of brain ventricle; part of ependymal cell)) [direct assay: PMID 25333478]
- Vangl2 (located in apical cytoplasm (part of tracheal epithelial cell; part of trachea epithelium)) [direct assay: PMID 25333478]
- Vangl2 (located in apical plasma membrane (part of auditory epithelial cell; part of utricle)) [direct assay: PMID 16687519]
- Vangl2 (located in apical plasma membrane (part of organ of Corti; part of cochlear outer hair cell)) [direct assay: PMID 16687519]
- Vangl2 (located in cell periphery (part of auditory hair cell)) [direct assay: PMID 20215345]
- Vangl2 (located in cell pole (part of skeletal muscle satellite cell)) [direct assay: PMID 19497282]
- Vangl2 (located in cell-cell junction (part of auditory hair cell; part of cochlea)) [direct assay: PMID 17433286]
- Vangl2 (located in cell-cell junction (part of cochlea)) [direct assay: PMID 25605782]
- Vangl2 (located in cell-cell junction) [direct assay: PMID 15195140]
- Vangl2 (located in lateral plasma membrane (part of organ of Corti; part of auditory hair cell)) [direct assay: PMID 17433286]
- Vangl2 (located in lateral plasma membrane) [direct assay: PMID 20473291]
- Vangl2 (located in membrane) [sequence similarity: PMID 15456783]
- Vangl2 (located in plasma membrane (part of neurecto-epithelial cell)) [direct assay: PMID 16962386]
- Vangl2 (located in plasma membrane) [direct assay: PMID 20215345]
- Vangl2 (located in plasma membrane) [direct assay: PMID 24302887]
- Vangl2 (located in stress fiber) [direct assay: PMID 24302887]